Mir211 (MGI:MGI:2676887)
Organism: Mus musculus
Type: Gene Ontology causal activity model

Annotated activities:
- Mir211 acts causally upstream of or within long-term synaptic potentiation [expression pattern: PMID 25858512]
- Mir211 acts causally upstream of or within ossification [direct assay: PMID 25751060]
- Mir211 acts causally upstream of or within cellular response to leukemia inhibitory factor [expression pattern: PMID 20439489]